Caption: Cytosolic glucose can be catabolized by glycolysis or the pentose phosphate pathway. Pyruvate, the end-product of glycolysis can enter the mitochondrial matrix where it is oxidatively decarboxylated to acetyl-CoA by PDH in order to enter the TCA cycle. Long-chain fatty acids are converted to acyl-CoAs which traverse the mitochondrial membranes via the subsequent enzymatic activities of CPT1 and CPT2 in the carnitine shuttle. Ketone bodies such as β-hydroxybutyrate enter the TCA cycle as acetyl-CoA. Certain amino acids can enter the TCA cycle as acetyl-CoA, α-ketoglutarate, or succinyl-CoA. TCA cycle intermediates and NADPH and intermediates from the pentose phosphate pathway promote anabolic reactions in the cell.OMM = outer mitochondrial membrane; IMM = inner mitochondrial membrane; LDH = lactate dehydrogenase; CPT = carnitine palmitoyltransferase; MPC = mitochondrial pyruvate carrier; PDH = pyruvate dehydrogenase; PC = pyruvate carboxylase; OAA = oxaloacetate; TCA = tricarboxylic acid; CoA = coenzyme A; GABA = gamma-aminobutyric acid; BCAA = branched-chain amino acids
Paper: Metabolic perturbations after pediatric TBI: it’s not just about glucose. Caitlyn E Bowman, et al. Exp Neurol. ;316:74-84. PMC6739863, F1
Pathway figure: Summary of brain macronutrient metabolism: Glycolysis, the pentose phosphate pathway, and mitochondrial oxidative metabolism of pyruvate, fatty acids, ketone bodies, and amino acids
